Relations of Homo sapiens NUP50-DT in Comparative Toxicogenomics Database, through Pathway Commons

NUP50-DT is affected by aristolochic acid A [PMID 33212167].